MNXR186312: reaction in the MetaNetX namespace

Reaction: 2-Acylglycero-Phosphocholines + lipid IVB (E. coli) = a 1-hexadecanoyl-2-acyl-sn-glycero-3-phosphocholine + lipid IVA (E. coli)
Not balanced or not checked.
Compounds:
- 2-Acylglycero-Phosphocholines (MNXM478419; seedM:cpd21856), C9H19NO7P*, charge 0, SMILES [*]C(=O)O[C@H](CO)COP(=O)([O-])OCC[N+](C)(C)C
- lipid IVB (E. coli) (MNXM60208; chebi:87049), C84H156N2O24P2, charge -4, SMILES CCCCCCCCCCCCCCCC(=O)O[C@H](CCCCCCCCCCC)CC(=O)N[C@H]1[C@@H](OP(=O)([O-])[O-])O[C@H](CO[C@@H]2O[C@H](CO)[C@@H](OP(=O)([O-])[O-])[C@H](OC(=O)C[C@H](O)CCCCCCCCCCC)[C@H]2NC(=O)C[C@H](O)CCCCCCCCCCC)[C@@H](O)[C@@H]1OC(=O)C[C@H](O)CCCCCCCCCCC
- a 1-hexadecanoyl-2-acyl-sn-glycero-3-phosphocholine (MNXM727588; chebi:77369), C25H49NO8P*, charge 0, SMILES [*]C(=O)O[C@H](COC(=O)CCCCCCCCCCCCCCC)COP(=O)([O-])OCC[N+](C)(C)C
- lipid IVA (E. coli) (MNXM731760; chebi:58603), C68H126N2O23P2, charge -4, SMILES CCCCCCCCCCC[C@@H](O)CC(=O)N[C@H]1[C@H](OC[C@H]2O[C@H](OP(=O)([O-])[O-])[C@H](NC(=O)C[C@H](O)CCCCCCCCCCC)[C@@H](OC(=O)C[C@H](O)CCCCCCCCCCC)[C@@H]2O)O[C@H](CO)[C@@H](OP(=O)([O-])[O-])[C@@H]1OC(=O)C[C@H](O)CCCCCCCCCCC

The same reaction in each source database:
- ModelSEED rxn45459: Lipid IV(A) + CPD-17523 = 2-Acylglycero-Phosphocholines + lipid IVB
